GZMB
Organism: Homo sapiens
Identifier: P10144
Protein name: Granzyme B

Regulation collected from pathway and interaction resources:
CASP3 (Caspase-3) activates GZMB [BioGRID, HINT, HPRD, InnateDB, Wang; PMID 17283187, 11696597, 12745270, 15569669, 16415351, 16495481, 17008916, 17179148, 19103589, 8700869, 8755496, 9233763, 9694885]
SERPINB9 (Serpin B9) inhibits GZMB [HINT, HPRD, InnateDB, SPIKE, Wang; PMID 16547231, 8910377, 11278311, 11485349, 15494398, 16405655, 17116752, 9182575, 9774654, 16189514]
NPM1 (Nucleophosmin) activates GZMB [InnateDB, Wang; PMID 19103589]
PRKDC (DNA-dependent protein kinase catalytic subunit) acts on GZMB [HPRD, PhosphoPoint; PMID 9586635]
PTK2 (Focal adhesion kinase 1) acts on GZMB [HPRD, PhosphoPoint; PMID 9642276]
Signalling regulators without a cited paper, each activates GZMB: B2M, CXCL12, GH2, GZMH, IL12A, IL12B, IL12RB1, IL12RB2, IL2, IL2RA, IL2RB, IL2RG, IL6, JAK2, LBR, TGM1, TYK2 [Wang]
Signalling regulators without a cited paper, each inhibits GZMB: C3 [Wang]
FOSB+JUN complex induces transcription of GZMB [ExTRI, NTNU.Curated; PMID 12700414, 21326808, 2233710, 9857074]
FOSB+JUNB complex induces transcription of GZMB [ExTRI, NTNU.Curated; PMID 12700414, 21326808, 2233710, 9857074]
FOSB+JUND complex induces transcription of GZMB [ExTRI, NTNU.Curated; PMID 12700414, 21326808, 2233710, 9857074]
FOSL1+JUN complex induces transcription of GZMB [ExTRI, NTNU.Curated; PMID 12700414, 21326808, 2233710, 9857074]
FOSL1+JUNB complex induces transcription of GZMB [ExTRI, NTNU.Curated; PMID 12700414, 21326808, 2233710, 9857074]
FOSL1+JUND complex induces transcription of GZMB [ExTRI, NTNU.Curated; PMID 12700414, 21326808, 2233710, 9857074]
FOSL2+JUN complex induces transcription of GZMB [ExTRI, NTNU.Curated; PMID 12700414, 21326808, 2233710, 9857074]
FOSL2+JUNB complex induces transcription of GZMB [ExTRI, NTNU.Curated; PMID 12700414, 21326808, 2233710, 9857074]
FOSL2+JUND complex induces transcription of GZMB [ExTRI, NTNU.Curated; PMID 12700414, 21326808, 2233710, 9857074]
FOS+JUN complex induces transcription of GZMB [ExTRI, NTNU.Curated; PMID 12700414, 21326808, 2233710, 9857074]
FOS+JUNB complex induces transcription of GZMB [ExTRI, NTNU.Curated; PMID 12700414, 21326808, 2233710, 9857074]
FOS+JUND complex induces transcription of GZMB [ExTRI, NTNU.Curated; PMID 12700414, 21326808, 2233710, 9857074]
JUN complex induces transcription of GZMB [ExTRI, NTNU.Curated; PMID 12700414, 21326808, 2233710, 9857074]
JUNB complex induces transcription of GZMB [ExTRI, NTNU.Curated; PMID 12700414, 21326808, 2233710, 9857074]
JUNB+JUND complex induces transcription of GZMB [ExTRI, NTNU.Curated; PMID 12700414, 21326808, 2233710, 9857074]
JUND complex induces transcription of GZMB [ExTRI, NTNU.Curated; PMID 12700414, 21326808, 2233710, 9857074]
JUN+JUNB complex induces transcription of GZMB [ExTRI, NTNU.Curated; PMID 12700414, 21326808, 2233710, 9857074]
JUN+JUND complex induces transcription of GZMB [ExTRI, NTNU.Curated; PMID 12700414, 21326808, 2233710, 9857074]
JUN (Transcription factor Jun) induces transcription of GZMB [NTNU.Curated; PMID 12700414, 2233710, 9857074]
MITF (Microphthalmia-associated transcription factor) induces transcription of GZMB [ExTRI, TFactS; PMID 1999537, 9558376]
CEBPZ (CCAAT/enhancer-binding protein zeta) induces transcription of GZMB [TRRUST, DoRothEA confidence D; PMID 9857074]
CREB1 (Cyclic AMP-responsive element-binding protein 1) induces transcription of GZMB [ExTRI, NTNU.Curated; PMID 18724371]
IKZF1 (DNA-binding protein Ikaros) induces transcription of GZMB [ExTRI, NTNU.Curated; PMID 9857074]
JUNB (Transcription factor JunB) induces transcription of GZMB [ExTRI, NTNU.Curated; PMID 21326808]
RUNX3 (Runt-related transcription factor 3) induces transcription of GZMB [NTNU.Curated; PMID 19139168]
Transcription factors without a cited paper, each regulates transcription of GZMB: ETS1 [PAZAR, RegNetwork, TRED, DoRothEA confidence A]
Transcription factors without a cited paper, each represses transcription of GZMB: HDAC1+NCOR1+SIN3A, HDAC2+NCOR1+SIN3A [KEGG-MEDICUS]
hsa-miR-518a-5p targets the mRNA of GZMB [miRTarBase; PMID 33994508]
Binding partners, no direction known: CD2AP [HINT, InnateDB; PMID 17283187, 19103589]; GZMB [HINT, HPRD; PMID 11209755]; IP6K2 [CA1, Cui2007, Wang; PMID 11516400]; PARP1 [HINT, HPRD, InnateDB; PMID 12745270, 16798735, 9586635]; PRF1 [HINT, HPRD, SPIKE; PMID 11911826, 8770355]; PTGES3 [HINT, InnateDB; PMID 17283187, 19103589]; SRGN [HINT, HPRD, SPIKE; PMID 10228010, 11911826, 12388539, 16713569]; SSB [HINT, InnateDB; PMID 16178869, 17945310]; TUBA1A [HINT, InnateDB; PMID 16495481, 17283187]

Intercellular roles and location: extracellular, intracellular, receptor, secreted, secreted enzyme, secreted peptidase